# Inhibition of Kif2A
KEGG network element N01563, Homo sapiens
Type: Reference

Definition
(AURKA,AURKB) -| KIF2A

Steps
1) (AURKA,AURKB) inhibits KIF2A.

Genes
  AURKA; aurora kinase A (GeneID 6790)
  AURKB; aurora kinase B (GeneID 9212)
  KIF2A; kinesin family member 2A (GeneID 3796)

Network maps
  Regulation of kinetochore-microtubule interactions (nt06515)

References
  Jang CY et al. Plk1 and Aurora A regulate the depolymerase activity and the cellular localization of Kif2a. J Cell Sci 122:1334-41 (2009) doi:10.1242/jcs.044321
  Uehara R et al. Aurora B and Kif2A control microtubule length for assembly of a functional central spindle during anaphase. J Cell Biol 202:623-36 (2013) doi:10.1083/jcb.201302123
